Ortholog: solute carrier family 7 (cationic amino acid transporter), member 2
KEGG ortholog K13864
Symbol: SLC7A2, ATRC2

Functional classification
KEGG Orthology (KO) > Brite Hierarchies > Protein families: signaling and cellular processes > Transporters
Transporters > Solute carrier family (SLC) > SLC7: Cationic amino acid transporter/glycoprotein-associated

Genes in model organisms
Homo sapiens (human): SLC7A2
Mus musculus (house mouse): Slc7a2
Drosophila melanogaster (fruit fly): CG5535
Rattus norvegicus (rat): Slc7a2
Danio rerio (zebrafish): zgc:175280, slc7a2

Cross-references
GO: 0015174
TC: 2.A.3.3.2 2.A.3.3.8

References
Hoshide R et al. Molecular cloning, tissue distribution, and chromosomal localization of human cationic amino acid transporter 2 (HCAT2). Genomics 38:174-8 (1996) PMID:8954799
